a medium-chain 2-methyl-3-oxoacyl-CoA (cpd44047) in ModelSEED biochemistry

formula C28H41N7O18P3RS, charge -4; SMILES *CCCC(=O)C(C)C(=O)SCCNC(=O)CCNC(=O)[C@H](O)C(C)(C)COP(=O)([O-])OP(=O)([O-])OC[C@H]1O[C@@H](n2cnc3c(N)ncnc32)[C@H](O)[C@@H]1OP(=O)([O-])[O-]

MetaCyc Medium-Chain-2-Methyl-3-oxoacyl-CoAs

Formed in:
- Propionyl-CoA + a medium-chain 2-methyl fatty acyl-CoA <=> CoA + a medium-chain 2-methyl-3-oxoacyl-CoA (rxn60129)
- NAD + a medium-chain (3S)-3-hydroxy-2-methylacyl-CoA <=> NADH + H+ + a medium-chain 2-methyl-3-oxoacyl-CoA (rxn60288)